Nicotinamide Mononucleotide
Rattus norvegicus, Comparative Toxicogenomics Database, MeSH D009537

Nicotinamide Mononucleotide results in increased expression of mRNA:
- Sirt1 (PMID 32087266)

Interactions in context:
- Nicotinamide Mononucleotide inhibits the reaction [Aluminum Chloride results in increased expression of ACP5 protein] (PMID 30292833)
- Nicotinamide Mononucleotide inhibits the reaction [Aluminum Chloride results in decreased activity of BGLAP protein] (PMID 30292833)
- Nicotinamide Mononucleotide inhibits the reaction [Aluminum Chloride results in decreased expression of BGLAP protein] (PMID 30292833)
- Nicotinamide Mononucleotide inhibits the reaction [Aluminum Chloride results in increased expression of CASP1 protein modified form] (PMID 30292833)
- Nicotinamide Mononucleotide inhibits the reaction [Aluminum Chloride results in increased expression of IL18 protein] (PMID 30292833)
- Nicotinamide Mononucleotide inhibits the reaction [Aluminum Chloride results in increased expression of IL1B protein] (PMID 30292833)
- NAMPT protein binds to Nicotinamide Mononucleotide (PMID 16901503)
- Nicotinamide Mononucleotide inhibits the reaction [Aluminum Chloride results in increased expression of NLRP3 mRNA] (PMID 30292833)
- Nicotinamide Mononucleotide inhibits the reaction [Aluminum Chloride results in increased expression of NLRP3 protein] (PMID 30292833)
- Nicotinamide Mononucleotide inhibits the reaction [Aluminum Chloride results in increased expression of PYCARD protein] (PMID 30292833)
- Nicotinamide Mononucleotide inhibits the reaction [Ethanol results in decreased expression of SIRT1 mRNA] (PMID 32087266)
- Nicotinamide Mononucleotide inhibits the reaction [Ethanol results in decreased expression of SIRT1 protein] (PMID 32087266)
- Nicotinamide Mononucleotide inhibits the reaction [Aluminum Chloride results in increased expression of TXNIP mRNA] (PMID 30292833)
- Nicotinamide Mononucleotide inhibits the reaction [Aluminum Chloride results in increased expression of TXNIP protein] (PMID 30292833)
- Nicotinamide Mononucleotide inhibits the reaction [Ethanol results in increased expression of UCP2 protein] (PMID 32087266)

Effects on cell and tissue processes:
- Nicotinamide Mononucleotide inhibits the reaction [Aluminum Chloride results in increased lipid oxidation], in Femur (PMID 30292833)
- Nicotinamide Mononucleotide inhibits the reaction [[Aluminum Chloride results in increased lipid oxidation] which results in increased abundance of Malondialdehyde], in Femur (PMID 30292833)
- Nicotinamide Mononucleotide results in increased NAD biosynthesis via nicotinamide riboside salvage pathway, in Insulin-Secreting Cells, Cell Line, Tumor (PMID 32087266)
- Nicotinamide Mononucleotide inhibits the reaction [Aluminum Chloride results in decreased NAD biosynthetic process], in Femur (PMID 30292833)
- Nicotinamide Mononucleotide inhibits the reaction [Aluminum Chloride results in increased negative regulation of alkaline phosphatase activity], in Femur (PMID 30292833)
- Nicotinamide Mononucleotide inhibits the reaction [Aluminum Chloride results in increased negative regulation of bone mineralization], in Femur (PMID 30292833)
- Nicotinamide Mononucleotide inhibits the reaction [Aluminum Chloride results in increased negative regulation of bone trabecula formation], in Femur (PMID 30292833)
- Nicotinamide Mononucleotide inhibits the reaction [Aluminum Chloride results in increased negative regulation of glutathione peroxidase activity], in Femur (PMID 30292833)
- Nicotinamide Mononucleotide inhibits the reaction [Ethanol results in increased negative regulation of insulin secretion involved in cellular response to glucose stimulus], in Insulin-Secreting Cells, Cell Line, Tumor (PMID 32087266)
- Nicotinamide Mononucleotide inhibits the reaction [Aluminum Chloride results in increased negative regulation of superoxide dismutase activity], in Femur (PMID 30292833)
- Nicotinamide Mononucleotide inhibits the reaction [Aluminum Chloride results in increased positive regulation of collagen catabolic process], in Serum (PMID 30292833)
- Nicotinamide Mononucleotide inhibits the reaction [Aluminum Chloride results in increased positive regulation of NLRP3 inflammasome complex assembly], in Femur (PMID 30292833)
